Porphyrins
Gallus gallus, Comparative Toxicogenomics Database, MeSH D011166

Effects on cell and tissue processes:
- [Methylcholanthrene results in increased porphyrin-containing compound biosynthetic process] which results in increased abundance of Porphyrins, in Hepatocytes, Cells, Cultured (PMID 2759551)
